Pathway: protein lipoylation via endogenous pathway
Organism: Prochlorococcus marinus (strain AS9601)

Class: Protein modification

Sub-pathway: protein N(6)-(lipoyl)lysine from octanoyl-[acyl-carrier-protein]
Step 1 of 2: Octanoyltransferase, gene lipB (A9601_04521), UniProt A2BPM9, EC 2.3.1.181
  octanoyl-[ACP] + L-lysyl-[protein] = N(6)-octanoyl-L-lysyl-[protein] + holo-[ACP] + H(+) [RHEA:17665]
  Location: Cytoplasm
  Function: Catalyzes the transfer of endogenously produced octanoic acid from octanoyl-acyl-carrier-protein onto the lipoyl domains of lipoate-dependent enzymes. Lipoyl-ACP can also act as a substrate although octanoyl-ACP is likely to be the physiological substrate.
  Evidence for the pathway: by sequence model
